Reaction: H(+) (MNXM1) [side 1] + ADP (MNXM40333) [side 1] + a penicillin (MNXM96383) [side 2] + phosphate (MNXM9) [side 1] = ATP (MNXM3) [side 1] + a penicillin (MNXM96383) [side 1] + H2O (WATER) [side 1]
Mass and charge balanced. Transport between compartments.
Compounds:
- H(+) (MNXM1; mnx:PROTON), H, charge 1, SMILES [H+]
- ADP (MNXM40333; chebi:456216), C10H12N5O10P2, charge -3, SMILES NC1=NC=NC2=C1N=CN2[C@@H]1O[C@H](COP(=O)([O-])OP(=O)([O-])[O-])[C@@H](O)[C@H]1O
- a penicillin (MNXM96383; chebi:51356), C9H10N2O4S*, charge -1, SMILES [*]C(=O)N[C@@H]1C(=O)N2[C@@H]1SC(C)(C)[C@@H]2C(=O)[O-]
- phosphate (MNXM9; chebi:43474), HO4P, charge -2, SMILES [H]OP(=O)([O-])[O-]
- ATP (MNXM3; chebi:30616), C10H12N5O13P3, charge -4, SMILES NC1=NC=NC2=C1N=CN2[C@@H]1O[C@H](COP(=O)([O-])OP(=O)([O-])OP(=O)([O-])[O-])[C@@H](O)[C@H]1O
- H2O (WATER; mnx:WATER), H2O, charge 0, SMILES [H]O[H]

The same reaction in each source database:
- MetaCyc: ATP [inside] + a penicillin [inside] + H2O [inside] => ADP [inside] + a penicillin [outside] + phosphate [inside] + H+ [inside]

Names: ABC-type xenobiotic transporter
EC numbers: 7.6.2.2 (ABC-type xenobiotic transporter)
Source identifiers: MetaCyc RXN-22383
MetaNetX MNXR193869
